# copii-coated vesicle membrane
Organism: Homo sapiens
Source: Ramilowski location, location

Members (10):
SCAP, SEC13, SEC23IP, SEC31A, SEC31B, SREBF1, SREBF2, STX17, TMED7, VMA21